MNXR202885: alpha-3'-ketoglucosidase

Reaction: D-glucose + 3-dehydro-D-glucose = 3-dehydro-alpha,alpha-trehalose + H2O
Mass and charge balanced.
Compounds:
- D-glucose (MNXM1364061; chebi:4167), C6H12O6, charge 0, SMILES OC[C@H]1OC(O)[C@H](O)[C@@H](O)[C@@H]1O
- 3-dehydro-D-glucose (MNXM36393; chebi:55402), C6H10O6, charge 0, SMILES O=C1[C@@H](O)C(O)O[C@H](CO)[C@H]1O
- 3-dehydro-alpha,alpha-trehalose (MNXM36576; chebi:55511), C12H20O11, charge 0, SMILES O=C1[C@@H](O)[C@@H](O[C@H]2O[C@H](CO)[C@@H](O)[C@H](O)[C@H]2O)O[C@H](CO)[C@H]1O
- H2O (WATER; mnx:WATER), H2O, charge 0, SMILES [H]O[H]
EC numbers: 3.2.1.218 (alpha-3'-ketoglucosidase)

The same reaction in each source database:
- MetaCyc RXN-22812: 3'-dehydro-alpha,alpha-trehalose + H2O => 3-dehydro-D-glucopyranose + D-glucopyranose
- Rhea 78719: 3-dehydro-alpha,alpha-trehalose + H2O = 3-dehydro-D-glucose + D-glucose
